Pathway figure: TGFB/BMP and the Wnt pathway
Paper: Signaling cross-talk between TGF-β/BMP and other pathways. Xing Guo, et al. Cell Res. ;19(1):71-88. PMC3606489, F3
Automatic matches of the figure's words to Homo sapiens gene names (unchecked): SMAD7, SMAD4, CTNNB1

Caption: TGF-β/BMP and the Wnt pathway. The most common format of TGF-β/Wnt cross-talk occurs in the nucleus, where the Smad and Lef/β-catenin synergistically regulate a set of shared target genes. TGF-β/BMP and Wnt can determine the ligand production of each other (see text and ). In addition, protein interactions in the cytoplasm (such as Smad7-Axin binding) also link the two pathways in various settings.
